Pathway: L-tryptophan degradation via kynurenine pathway
Organism: Mayetiola destructor (Hessian fly)

Class: Amino-acid degradation

Sub-pathway: L-kynurenine from L-tryptophan
Step 1 of 2: Tryptophan 2,3-dioxygenase, UniProt Q2LD53, EC 1.13.11.11
  L-tryptophan + O2 = N-formyl-L-kynurenine [RHEA:24536]
  Cofactors: heme
  Evidence for the pathway: by sequence model
